Regulon: PurR regulon
Species: Lactobacillus johnsonii NCC 533
Database: RegPrecise 3
Biological process: Purine metabolism
Effector: 5-phosphoribosyl 1-pyrophosphate
Regulator family: PurR
Regulator locus tag: LJ0207
Regulog: PurR - Lactobacillaceae
Regulator type: Transcription factor
Regulation mode: repressor
Size: 8 genes in 5 operons
Method: comparative genomics reconstruction; positions are relative to the first gene's start codon

Regulated operons:
Operon guaC
  Site: AAAACCGAAGACT at -160 (score 4.1)
  guaC (LJ0441): GMP reductase (EC 1.7.1.7)
Operon purA-purB
  Site: AAAAATGAATATT at -120 (score 4.3)
  purA (LJ0442): Adenylosuccinate synthetase (EC 6.3.4.4)
  purB (LJ0443): Adenylosuccinate lyase (EC 4.3.2.2)
Operon pbuO
  Site: AAATCCGAACATT at -32 (score 5.2)
  pbuO (LJ1829): Guanine/hypoxanthine permease
Operon pbuO
  Site: AAAAACGAACATT at -29 (score 5.6)
  pbuO (LJ1827): Guanine/hypoxanthine permease
Operon purR-glmU-prsA
  Site: TATTACGAACAAT at -105 (score 4.1)
  purR (LJ0207): Purine metabolism transcriptional regulator PurR, PurR family
  glmU (LJ0208): N-acetylglucosamine-1-phosphate uridyltransferase (EC 2.7.7.23) / Glucosamine-1-phosphate N-acetyltransferase (EC 2.3.1.157)
  prsA (LJ0209): Ribose-phosphate pyrophosphokinase (EC 2.7.6.1)
